azoxystrobin
Oryctolagus cuniculus, Comparative Toxicogenomics Database, MeSH C087670

Interactions in context:
- azoxystrobin inhibits the reaction [ABCG2 protein results in increased secretion of bisbenzimide ethoxide trihydrochloride] (PMID 27288731)
